herboxidiene biosynthetic gene cluster from Streptomyces chromofuscus (MIBiG BGC0001065)

Organism: Streptomyces chromofuscus (NCBI taxon 42881)
Biosynthetic class: PKS
Locus: JN671974.1, positions 21445-74480
Annotation: completeness unknown, quality questionable.

Compounds
herboxidiene: C25H42O6, 438.2981 Da; SMILES COC(C(C)O)C(C)C1OC1(C)CC(C)\C=C\C=C(/C)[C@@H]1OC(CC(O)=O)CC[C@H]1C; bioactivity: antibacterial, cytotoxic, herbicidal; database ids npatlas:NPA06425, pubchem:6438496

Genes, in cluster order
herA (AEZ64508.1; 342 aa, + strand): Hera. predicted role: regulatory
herB (AEZ64505.1; 6394 aa, + strand): Herb. predicted role: biosynthetic; domain order PKS_KS(Hybrid-KS) - PKS_AT - ACP - PKS_KS(Modular-KS) - PKS_AT - PKS_KR - ACP - PKS_KS(Modular-KS) - PKS_AT - PKS_DH - PKS_KR - PKS_PP - PKS_KS(Modular-KS) - PKS_AT - PKS_DH - PKS_ER - PKS_KR - ACP - PKS_Docking_Cterm
herC (AEZ64504.1; 7138 aa, + strand): Herc. predicted role: biosynthetic; domain order PKS_KS(Modular-KS) - PKS_AT - PKS_DH - PKS_KR - ACP - PKS_KS(Modular-KS) - PKS_AT - PKS_DH - PKS_KR - PKS_PP - PKS_KS(Modular-KS) - PKS_AT - PKS_KR - ACP - PKS_KS(Modular-KS) - PKS_AT - PKS_DH - PKS_ER - PKS_KR - ACP
herD (AEZ64503.1; 2030 aa, + strand): Herd. predicted role: biosynthetic; domain order PKS_KS(Modular-KS) - PKS_AT - PKS_DH - PKS_KR - ACP - Thioesterase
herE (AEZ64506.1; 477 aa, + strand): Here. predicted role: biosynthetic, additional
herF (AEZ64598.1; 297 aa, + strand): Herf. predicted role: biosynthetic, additional; domain order oMT
herG (AEZ64507.1; 422 aa, + strand): Herg. predicted role: biosynthetic, additional; domains p450

References: PMID 22247174